23 reactions in ModelSEED biochemistry, ordered through shared intermediates.

1. 3-oxo-(11Z)-icos-11-enoyl-CoA synthase (rxn23579): H+ + Malonyl-CoA + cis-octadec-9-enoyl-coa <=> CoA + CO2 + 3-oxo-(11Z)-eicos-11-enoyl-CoA. EC 2.3.1.-
2. unnamed reaction (rxn42366): NADP + 3R-hydroxy-(11Z)-eicos-11-enoyl-CoA <=> NADPH + H+ + 3-oxo-(11Z)-eicos-11-enoyl-CoA. dG'0 6.3 +/- 0.3 kcal/mol (eQuilibrator)
3. RXN-9670.c (rxn25761): H+ + cis-octadec-9-enoyl-coa + Lipids <=> CoA + Oleoyl-groups
4. unnamed reaction (rxn45511): O2 + 2 H+ + 2 FERROCYTOCHROME-B5 + Oleoyl-groups <=> H2O + 2 FERRICYTOCHROME-B5 + CPD-17396
5. unnamed reaction (rxn46827): O2 + 2 H+ + 2 FERROCYTOCHROME-B5 + CPD-17396 <=> 2 H2O + 2 FERRICYTOCHROME-B5 + CPD-17397
6. unnamed reaction (rxn41154): (3R)-hydroxy-(11Z,17Z)-14R-hydroxy-icosa-11,17-dienoyl-CoA <=> H2O + (2E,11Z,17Z)-14R-hydroxy-icosa-11,17-trienoyl-CoA. dG'0 0.6 +/- 0.4 kcal/mol (eQuilibrator)
7. unnamed reaction (rxn43474): NADPH + H+ + (2E,11Z,17Z)-14R-hydroxy-icosa-11,17-trienoyl-CoA => NADP + (11Z,17Z)-14R-hydroxy-icosa-11,17-dienoyl-CoA. dG'0 -15.5 +/- 0.4 kcal/mol (eQuilibrator)
8. unnamed reaction (rxn44829): H+ + RH + (11Z,17Z)-14R-hydroxy-icosa-11,17-dienoyl-CoA <=> CoA + CPD-17399
9. unnamed reaction (rxn41626): NADP + (3R)-hydroxy-(11Z,17Z)-14R-hydroxy-icosa-11,17-dienoyl-CoA <=> NADPH + H+ + 3-oxo-(11Z,17Z)-14R-hydroxy-icosa-11,17-dienoyl-CoA. dG'0 6.3 +/- 0.3 kcal/mol (eQuilibrator)
10. unnamed reaction (rxn45422): H+ + Malonyl-CoA + densipoloyl-CoA <=> CoA + CO2 + 3-oxo-(11Z,17Z)-14R-hydroxy-icosa-11,17-dienoyl-CoA
11. unnamed reaction (rxn43625): 3R-hydroxy-(11Z)-eicos-11-enoyl-CoA <=> H2O + (2E,11Z)-icosa-2,11-dienoyl-CoA. dG'0 0.6 +/- 0.4 kcal/mol (eQuilibrator)
12. unnamed reaction (rxn45904): NADPH + H+ + (2E,11Z)-icosa-2,11-dienoyl-CoA => NADP + Icosenoyl-CoA. dG'0 -15.5 +/- 0.4 kcal/mol (eQuilibrator)
13. unnamed reaction (rxn47025): H+ + RH + Icosenoyl-CoA <=> CoA + CPD-17404
14. oleoyl-CoA 12-hydroxylase (rxn41445): O2 + 2 H+ + 2 FERROCYTOCHROME-B5 + CPD-17404 <=> H2O + 2 FERRICYTOCHROME-B5 + CPD-17400. EC 1.14.18.4
15. unnamed reaction (rxn46979): O2 + 2 H+ + 2 FERROCYTOCHROME-B5 + CPD-17400 <=> 2 H2O + 2 FERRICYTOCHROME-B5 + CPD-17399
16. unnamed reaction (rxn44017): H+ + RH + 12-hydroxy-9-octadecenoyl-CoA <=> CoA + CPD-17396
17. 3-oxo-lesqueroloyl-CoA synthase (rxn44663): H+ + Malonyl-CoA + 12-hydroxy-9-octadecenoyl-CoA <=> CoA + CO2 + 3-oxo-lesqueroloyl-CoA
18. 3-oxo-lesqueroloyl-CoA reductase (rxn46919): NADP + 3R-hydroxy-lesqueroloyl-CoA <=> NADPH + H+ + 3-oxo-lesqueroloyl-CoA. dG'0 6.3 +/- 0.3 kcal/mol (eQuilibrator)
19. 3-hydroxy-lesqueroloyl-CoA dehydratase (rxn44687): 3R-hydroxy-lesqueroloyl-CoA <=> H2O + trans-lesqueroloyl-CoA. dG'0 0.6 +/- 0.4 kcal/mol (eQuilibrator)
20. trans-lesqueroloyl-CoA reductase (rxn43302): NADPH + H+ + trans-lesqueroloyl-CoA => NADP + lesqueroloyl-CoA. dG'0 -15.5 +/- 0.4 kcal/mol (eQuilibrator)
21. unnamed reaction (rxn46138): H+ + RH + lesqueroloyl-CoA <=> CoA + CPD-17400
22. unnamed reaction (rxn46267): H+ + RH + densipoloyl-CoA <=> CoA + CPD-17397
23. unnamed reaction (rxn48292): H+ + RH + cis-octadec-9-enoyl-coa <=> CoA + Oleoyl-groups

These steps belong to the MetaCyc pathway hydroxylated fatty acid biosynthesis (plants).
Classes: Hydroxylated Fatty Acid Biosynthesis; Fatty Acid Biosynthesis; Fatty Acid and Lipid Biosynthesis